Growth hormone signaling pathway(JAK2 STAT5) ( Growth hormone signaling(JAK2 STAT5) )

Organism: Homo sapiens
Source: INOH (Pathway Commons 12) MI0025827

PMID: 16112592, 15125881, 11735235

Steps, following the curated links (steps without a link are placed after those that make their inputs):

Step 1: Dephosphorylation reaction
Inputs: GHR_p {phosphorylated} + GHR_p {phosphorylated}
Outputs: GHR + GHR
Compartment: integral component of plasma membrane
Catalyst: SHP-2 [cytosol]
Where:
  GHR_p: any of GHR
  GHR: any of GHR
  SHP-2: any of PTPN11
PMID: 15125881

Step 2: Binding
Inputs: GHR [integral component of plasma membrane] + GH [extracellular] + GHR [integral component of plasma membrane] + GHR [plasma membrane (integral to plasma membrane)]
Outputs: GH:JAK2:GHR [plasma membrane]
Where:
  GH: any of GH1
  GH:JAK2:GHR = complex of GH, GHR:JAK2 {form 5}
  GHR:JAK2 {form 5} = complex of JAK2, JAK2, JAK2, GHR {form 1}, JAK2
  JAK2: any of JAK2
  GHR {form 1} = complex of GHR, GHR
PMID: 16112592, 15125881, 11735235
Leads to: step 3

Step 3: Autophosphorylation
Inputs: JAK2 [extrinsic component of cytoplasmic side of plasma membrane] + JAK2 [extrinsic component of cytoplasmic side of plasma membrane] + JAK2 [plasma membrane (extrinsic to internal side of plasma membrane)] + JAK2 [plasma membrane (extrinsic to internal side of plasma membrane)]
Outputs: JAK2_p {phosphorylated} [plasma membrane (extrinsic to internal side of plasma membrane)] + JAK2_p {phosphorylated} [extrinsic component of cytoplasmic side of plasma membrane] + JAK2_p {phosphorylated} [extrinsic component of cytoplasmic side of plasma membrane]
Where:
  JAK2_p: any of JAK2
PMID: 16112592, 15125881, 11735235
Leads to: step 4

Step 4: Phosphorylation reaction
Inputs: GHR [plasma membrane (integral to plasma membrane)] + GHR [plasma membrane (integral to plasma membrane)] + GHR [integral component of plasma membrane] + GHR [integral component of plasma membrane]
Outputs: GHR_p {phosphorylated} [plasma membrane (integral to plasma membrane)] + GHR_p {phosphorylated} [plasma membrane (integral to plasma membrane)] + GHR_p {phosphorylated} [integral component of plasma membrane] + GHR_p {phosphorylated} [integral component of plasma membrane]
Catalyst: JAK2_p {phosphorylated} [extrinsic component of cytoplasmic side of plasma membrane] | JAK2_p {phosphorylated} [plasma membrane (extrinsic to internal side of plasma membrane)]
PMID: 16112592, 15125881
Leads to: step 5

Step 5: Binding
Inputs: GHR_p {phosphorylated} [integral component of plasma membrane] + GHR_p {phosphorylated} [plasma membrane (integral to plasma membrane)] + STAT5 [cytosol]
Outputs: GHR:JAK2:STAT5 {form 1} [plasma membrane]
Where:
  STAT5: any of STAT5B, STAT5A
  GHR:JAK2:STAT5 {form 1} = complex of GHR {form 2}, GHR {form 2}, JAK2_p {phosphorylated}, JAK2_p {phosphorylated}, JAK2_p {phosphorylated}, JAK2_p {phosphorylated}, STAT5
  GHR {form 2} = complex of GHR_p {phosphorylated}, GHR_p {phosphorylated}
PMID: 16112592, 15125881, 11735235
Leads to: step 6

Step 6: Phosphorylation
Inputs: STAT5 [plasma membrane (extrinsic to internal side of plasma membrane)] + STAT5 [extrinsic component of cytoplasmic side of plasma membrane]
Outputs: STAT5_p {phosphorylated} [extrinsic component of cytoplasmic side of plasma membrane]
Catalyst: JAK2_p {phosphorylated} [extrinsic component of cytoplasmic side of plasma membrane] | JAK2_p {phosphorylated} [plasma membrane (extrinsic to internal side of plasma membrane)]
Where:
  STAT5_p: any of STAT5B, STAT5A
PMID: 16112592, 15125881
Leads to: step 7

Step 7: Dissociation
Inputs: GHR:JAK2:STAT5 {form 4} [plasma membrane] + GHR:JAK2:STAT5 {form 4} [plasma membrane]
Outputs: STAT5_p {phosphorylated} [cytosol] + GHR:JAK2 {form 4} [plasma membrane] + GHR:JAK2 {form 4} [plasma membrane]
Where:
  GHR:JAK2:STAT5 {form 4} = complex of GHR {form 2}, STAT5_p {phosphorylated}, JAK2_p {phosphorylated}, JAK2_p {phosphorylated}
  GHR:JAK2 {form 4} = complex of GHR_p, JAK2_p {phosphorylated}, JAK2_p {phosphorylated}
PMID: 15125881
Leads to: step 8

Step 8: Binding
Inputs: STAT5_p {phosphorylated} + STAT5_p {phosphorylated}
Outputs: STAT5 homodimer
Compartment: cytosol
Where:
  STAT5 homodimer = complex of STAT5_p {phosphorylated}, STAT5_p {phosphorylated}
PMID: 16868550, 14564341, 15125881, 10379911, 15996891
Leads to: step 9

Step 9: Translocation
Inputs: STAT5 homodimer [cytosol]
Outputs: STAT5 homodimer [nucleus]
PMID: 14564341, 15996891, 10379911, 16868550, 15125881, 15561601
Leads to: step 10

Step 10: Binding
Inputs: STAT5 homodimer [nucleus] + GAS (IGS_0000018) (DNA) [chromatin]
Outputs: STAT5 homodimer:GAS [nucleus]
Where:
  STAT5 homodimer:GAS = complex of STAT5 homodimer, GAS (IGS_0000018) (DNA)
PMID: 15561601, 10379911

Step 11: Binding
Inputs: SOCS-1 [cytosol] + SOCS-1 [cytosol] + GHR:JAK2 {form 3} [plasma membrane]
Outputs: GHR:JAK2:SOCS-1 [plasma membrane]
Where:
  SOCS-1: any of SOCS1
  GHR:JAK2 {form 3} = complex of JAK2_p {phosphorylated}, JAK2_p {phosphorylated}, GHR {form 1}
  GHR:JAK2:SOCS-1 = complex of GHR:JAK2 {form 3}, SOCS-1, SOCS-1
PMID: 15734145, 16112592

Step 12: Binding
Inputs: SOCS-2 [cytosol] + GHR:JAK2 {form 3} [plasma membrane]
Outputs: GHR:JAK2:SOCS-2 [plasma membrane]
Where:
  SOCS-2: any of SOCS2
  GHR:JAK2:SOCS-2 = complex of SOCS-2, GHR:JAK2 {form 3}
PMID: 15734145, 16112592

Step 13: Binding
Inputs: GHR:JAK2 {form 3} [plasma membrane] + SOCS-3 [cytosol]
Outputs: GHR:JAK2:SOCS-3 [plasma membrane]
Where:
  SOCS-3: any of SOCS3
  GHR:JAK2:SOCS-3 = complex of GHR:JAK2 {form 3}, SOCS-3
PMID: 15734145, 16112592

Participating genes (10): GH1, GHR, IGS_0000018, JAK2, PTPN11, SOCS1, SOCS2, SOCS3, STAT5A, STAT5B